Pathway figure: Signaling pathways of activins and other TGFB related ligands in adipocytes
Paper: Activin Actions in Adipocytes. Luisina Ongaro, et al. J Clin Endocrinol Metab. 2025 Jul;110(7). PMC12192441, F1
Automatic matches of the figure's words to Homo sapiens gene names (unchecked): GDF3, SMAD2, SMAD3, TF, ACVR2A, ACVR2B, BMPR2, SMAD1, SMAD5, SMAD4

Caption: Signaling pathways of activins and other TGFβ related ligands in adipocytes. Activin A and B bind to the type II receptors, ACVR2A or ACVR2B. The type II receptors phosphorylate the type I receptors, ALK4 or ALK7. The type I receptors then phosphorylate SMAD2/3. Phosphorylated-SMAD2/3 complex with SMAD4 and accumulate in the nucleus to inhibit Pparγ and Cebp transcription in concert with other transcription factors. Activins C and E and GDF3 activate a similar signaling pathway but exclusively utilize ALK7 as their type I receptor (Nodal and Cripto contribute to GDF3 signaling but are not pictured). BMPs bind to several type II receptors, including ACVR2A, ACVR2B, and the bone morphogenetic protein receptor 2 (BMPR2). These receptors phosphorylate the type I receptors ALK1, ALK2, ALK3, and ALK6 to stimulate SMAD1/5/8 signaling in adipocyte precursors to promote preadipocyte commitment. Follistatin and inhibins are negative regulators of some of these ligands. Figure created in BioRender.Abbreviations: ACVR2A, activin type II receptor A; ACVR2B, activin type II receptor B; ALK, activin receptor-like kinase; BMP, bone morphogenetic protein; GDF, growth differentiation factor
